Reaction: 6-sulfo-alpha-D-quinovose (MNXM1372425) = 6-sulfo-beta-D-quinovose (MNXM746915)
Mass and charge balanced.
Compounds:
- 6-sulfo-alpha-D-quinovose (MNXM1372425; chebi:142956), C6H11O8S, charge -1, SMILES O=S(=O)([O-])C[C@H]1O[C@H](O)[C@H](O)[C@@H](O)[C@@H]1O
- 6-sulfo-beta-D-quinovose (MNXM746915; chebi:142957), C6H11O8S, charge -1, SMILES O=S(=O)([O-])C[C@H]1O[C@@H](O)[C@H](O)[C@@H](O)[C@@H]1O

The same reaction in each source database:
- KEGG: 6-Sulfo-alpha-D-quinovose <=> 6-Sulfo-beta-D-quinovose
- MetaCyc: 6-sulfo-alpha-D-quinovose <=> 6-sulfo-beta-D-quinovose
- Rhea: 6-sulfo-alpha-D-quinovose = 6-sulfo-beta-D-quinovose

Names: 6-sulfo-D-quinovose 1-epimerase; sulfoquinovose mutarotase
EC numbers: 5.1.3.43 (sulfoquinovose mutarotase)
Source identifiers: KEGG R12314, MetaCyc RXN-20061, Rhea 59228
MetaNetX MNXR171274
